Tmem126a (MGI:MGI:1913521)
Organism: Mus musculus
Type: Gene Ontology causal activity model

Annotated activities:
- Tmem126a acts causally upstream of or within toll-like receptor 4 signaling pathway [RNAi: PMID 25549946]
- Tmem126a has no recorded molecular function [no data found: GO_REF:0000015]
Other statements:
- Tmem126a (located in mitochondrion) [high throughput direct assay: PMID 18614015]
- Tmem126a (located in plasma membrane) [direct assay: PMID 25549946]